SWAP70: pathway-derived functional interactions
Reactome functional interaction network. Organism: Homo sapiens.

- SWAP70 acts on [catalysis] RAC1.